KCNMB4 (potassium large conductance calcium-activated channel, subfamily M, beta member 4)
Signalling relations curated in SPIKE. Organism: Homo sapiens.

- Upstream: CREB1 activates (+) KCNMB4 by transcription regulation. CREB1 TF target genes [Sherman 2010, PMID 20864035]